Organism: Homo sapiens

Regulation collected from pathway and interaction resources:
- RIPK3 (Receptor-interacting serine/threonine-protein kinase 3) activates [this gene product] [ACSN, KEGG, NetPath; PMID 19498109]
- NR3C1 (Glucocorticoid receptor) induces transcription of [this gene product] [ExTRI, GEREDB, NTNU.Curated; PMID 7838155, 8094246, 9022717]
- AR (Androgen receptor) regulates transcription of [this gene product] [HTRIdb; PMID 20610535]
- CTNNB1 (Catenin beta-1) induces transcription of [this gene product] [TFactS; PMID 17006929]
- FOXO1 (Forkhead box protein O1) induces transcription of [this gene product] [ExTRI, NTNU.Curated; PMID 25074987]
- RBPJ (Recombining binding protein suppressor of hairless) represses transcription of [this gene product] [TFactS; PMID 15979417]
- REST (RE1-silencing transcription factor) represses transcription of [this gene product] [ExTRI, NTNU.Curated; PMID 17984088]
- STAT5A (Signal transducer and activator of transcription 5A) induces transcription of [this gene product] [TFactS; PMID 17006929]
- STAT5B (Signal transducer and activator of transcription 5B) induces transcription of [this gene product] [TFactS; PMID 17006929]
- hsa-miR-29a-3p targets the mRNA of [this gene product] [miRTarBase; PMID 19951903]
- Small molecules without a cited paper, each acts on [this gene product]: 121513889 [CancerDrugsDB]
- Binding partners, no direction known: CASP8AP2 [SPIKE; PMID 20936779]; [this gene product] [HINT, HPRD, IntAct, Lit-BM-17, NetPath; PMID 18005987, 25502805, 34726182, 36450447, 16189514, 19447967, 21988832, 25416956, 31515488, 19498109]; HIPK1 [SPIKE; PMID 20936779]; HIPK3 [SPIKE; PMID 20936779]; MT-ND5 [SPIKE; PMID 20936779]; NUDT18 [HPRD, SPIKE; PMID 16189514, 17145710]; PIAS1 [SPIKE; PMID 20936779]; PIAS2 [SPIKE; PMID 20936779]; PIAS3 [SPIKE; PMID 20936779]; PLEKHF2 [HPRD, SPIKE; PMID 16189514]; SKIL [HPRD, SPIKE; PMID 15231748]; UBE2I [SPIKE; PMID 20936779]

Intercellular roles and location: intracellular, plasma membrane
NetPath pathways: Tumor necrosis factor (TNF) alpha

Target: GLUL
Identifier: P15104
Protein name: Glutamine synthetase